Teasterone
KEGG compound C15791
Also called: (3beta,5alpha,22R,23R,24S)-3,22,23-Trihydroxyergostan-6-one

Properties
- Formula: C28H48O4
- Exact mass: 448.3553
- Mol weight: 448.68

Reactions
- Cathasterone + Oxygen + Reduced acceptor <=> Teasterone + H2O + Acceptor (R07431, EC 1.14.-.-)
- Teasterone <=> 3-Dehydroteasterone (R07444, EC 1.14.-.-)
- 6-Deoxoteasterone + 2 Oxygen + 2 [Reduced NADPH---hemoprotein reductase] <=> Teasterone + 3 H2O + 2 [Oxidized NADPH---hemoprotein reductase] (R07455, EC 1.14.14.179)
- Teasterone + [Reduced NADPH---hemoprotein reductase] + Oxygen <=> 7-Oxateasterone + [Oxidized NADPH---hemoprotein reductase] + 2 H2O (R08840, EC 1.14.14.180, 1.14.14.-)

Pathways
- Brassinosteroid biosynthesis (map00905)
- Metabolic pathways (map01100)
- Biosynthesis of secondary metabolites (map01110)

Classification
- Lipids > ST  Sterol lipids > ST01 Sterols > ST0103 Ergosterols and C24-methyl derivatives

Cross-references
- CAS: 92751-21-8
- PubChem: 47205116
- LIPIDMAPS: LMST01030121
- NIKKAJI: J417.942K
